Network diagram displaying the IAV-dependent phosphorylation changes in the actin cytoskeleton and focal adhesion KEGG pathways
Phosphoproteome Analysis of Cells Infected with Adapted and Nonadapted Influenza A Virus Reveals Novel Pro- and Antiviral Signaling Networks. Axel Weber, et al. J Virol. 2019 Jul 1;93(13):e00528-19. PMC6580974, F9

Network diagram displaying the IAV-dependent phosphorylation changes in the actin cytoskeleton and focal adhesion KEGG pathways. (A) Proteins of the actin cytoskeleton pathway are indicated by rectangles. Phosphorylation events measured either after IMAC or phospho-Tyr enrichment at 1 h or 8 h after infection are displayed. Changes in phosphorylation by >2-fold are marked by colors using the R/Bioconductor package Pathview. (B) The same network diagram set up was used to project phosphorylation events onto the focal adhesion KEGG pathway.

Automatic matches of the figure's words to Homo sapiens gene names (unchecked): INS, F2, PC, PXN, RHOA, PTEN, JUN, CR1, APC, BAD
